CNIH;Unknown_function
Organism: Homo sapiens
Source: Almen2009, classes

Members (3):
1. CNIH1, CNIH3, CNIH4